P2RX6P (Homo sapiens): relations recorded in Comparative Toxicogenomics Database

P2RX6P is affected by S-(1,2-dichlorovinyl)-L-cysteine [PMID 35811015]; benzo[a]pyrene [PMID 27901495]; valproic acid [PMID 29154799].